Type: stimulus
Organism: Homo sapiens

Targets:
- [this stimulus] up-regulates the activity of ATM (indirect). PMID 12556884
- [this stimulus] up-regulates ATM (indirect). PMID 21034966
- [this stimulus] up-regulates ATR (indirect). PMID 21034966
- [this stimulus] up-regulates the activity of CDKN2A (indirect). PMID 25101116
- [this stimulus] up-regulates CHEK1 (indirect). PMID 26527132
- [this stimulus] up-regulates the activity of CHEK2 (indirect). PMID 19151762
- [this stimulus] up-regulates ERCC6 (indirect). PMID 24086043
- [this stimulus] up-regulates ERCC8 (indirect). PMID 24086043
- [this stimulus] up-regulates Fanconi anemia core complex (complex) (indirect). PMID 17396147
- [this stimulus] up-regulates KDM4B (indirect). PMID 30759871
- [this stimulus] up-regulates MLH1/PMS2 (complex) (indirect). PMID 10542278
- [this stimulus] up-regulates the activity of PALB2 (indirect). PMID 19369211
- [this stimulus] up-regulates PARP1 (indirect). PMID 17891139
- [this stimulus] up-regulates RAD23A (indirect). PMID 24086043
- [this stimulus] up-regulates RAD23B (indirect). PMID 24086043
- [this stimulus] up-regulates SLX4 (indirect). PMID 10542278
- [this stimulus] up-regulates TAOK1 (indirect). PMID 17396146
- [this stimulus] up-regulates TAOK2 (indirect). PMID 17396146
- [this stimulus] up-regulates the quantity of TP53 (indirect). PMID 19879762
- [this stimulus] up-regulates TTK (indirect). PMID 19151762
- [this stimulus] up-regulates XAB2 (indirect). PMID 24086043

Regulator: DNA_damage
Identifier: SIGNOR-ST1